Data on one enzyme class from the literature (BRENDA) (part 1 of 2)
Reaction and mechanism in Homo sapiens: choloyl-CoA + glycine = CoA + glycocholate (catalytic mechanism) [Sfakianos 2002]
Natural substrates and products in Homo sapiens: choloyl-CoA + glycine -> CoA + glycocholate (taurine can replace glycine, involved in conjugation of bile acids) [Kimura 1983, Sfakianos 2002]; choloyl-CoA + glycine -> CoA + glycocholate (cholesterol degradation, glycine conjugates of bile acids occur in adult) [Kimura 1983]; choloyl-CoA + taurine -> CoA + taurocholate (taurine can replace glycine, involved in conjugation of bile acids) [Kimura 1983, Sfakianos 2002]; choloyl-CoA + taurine -> CoA + taurocholate (cholesterol degradation, bile acids are secreted as taurine conjugates in fetus and neonatus) [Kimura 1983]; choloyl-CoA + glycine -> CoA + glycocholate (conjugation of bile acids with glycine or taurine favors their excretion into bile and uptake from portal blood into the liver, it promotes absorption of fat and fat-soluble vitamins in the acidic environment of the small intestine by lowering the pKa of the bile acids and hence maintaining its solubility) [Sfakianos 2002]; choloyl-CoA + taurine -> CoA + taurocholate (conjugation of bile acids with glycine or taurine favors their excretion into bile and uptake from portal blood into the liver, it promotes absorption of fat and fat-soluble vitamins in the acidic environment of the small intestine by lowering the pKa of the bile acids and hence maintaining its solubility) [Sfakianos 2002]; may play important roles in protection against toxicity by accumulation of unconjugated bile acids and non-esterified very long-chain fatty acids [O'Byrne 2003]; bile acidcoenzyme A:amino acid N-acyltransferase is the sole enzyme responsible for conjugation of primary and secondary bile acids to taurine and glycine [Pellicoro 2007]; identification of three novel single nucleotide polymorphisms, 147C>T in exon 2 (silent), 602G>C in exon 3 (Arg201Pro), and 1134C>T in exon 4 (silent), in the gene of bile acid CoA: amino acid N-acyltransferase. The allelic frequencies are 0.005 for 147C>T, 0.095 for 602G>C, and 0.015 for 1134C>T. The two known SNPs, 59G>A (Arg20Gln, rs1572983) and UTR1513G>A (rs2229594), are detected at a frequency of 0.500 and 0.425, respectively. In the haplotype analysis for the 59G>A and 602G>C polymorphisms, the allelic frequency of 59G-602G, 59G-602C, 59A-602G and 59A-602C is 0.405, 0.095, 0.500 and 0.000, respectively. The allelic frequency of the nonsynonymous SNP 602G>C is 0.194 in a Caucasian population [Tougou 2007]; choloyl-CoA + glycine -> CoA + glycocholate [Kirilenko 2019, Styles 2016]; choloyl-CoA + taurine -> CoA + taurocholate [Styles 2016]
Substrates and products in Homo sapiens: chenodeoxycholoyl-CoA + glycine -> CoA + glycochenodeoxycholate (91.4% of activity with choloyl-CoA) [Kimura 1983]; chenodeoxycholoyl-CoA + taurine -> CoA + taurochenodeoxycholate (101.4% of activity with choloyl-CoA) [Kimura 1983]; choloyl-CoA + beta-alanine -> CoA + beta-alanylcholate (about 10% of the rate with glycine) [Kimura 1983]; choloyl-CoA + D-alpha-alanine -> CoA + D-alpha-alanylcholate (about 10% of the rate with glycine) [Kimura 1983]; choloyl-CoA + glycine -> CoA + glycocholate (ratio of glycine-/taurine-dependent activity is 1.0-1.4) [Kimura 1983]; choloyl-CoA + taurine -> CoA + taurocholate (ratio of glycine-/taurine-dependent activity is 1.0-1.4) [Kimura 1983]; deoxycholoyl-CoA + glycine -> CoA + glycodeoxycholate (92.4% of activity with choloyl-CoA) [Kimura 1983]; deoxycholoyl-CoA + taurine -> CoA + taurodeoxycholate (81.7% of activity with choloyl-CoA) [Kimura 1983]; lithocholoyl-CoA + glycine -> CoA + glycolithocholate (58.4% of activity with choloyl-CoA) [Kimura 1983]; lithocholoyl-CoA + taurine -> CoA + taurolithocholate (43% of activity with choloyl-CoA) [Kimura 1983]; not: L-alpha-alanine, DL-cysteic acid, 4-aminobutyric acid, cysteine, sulfanilic acid [Kimura 1983]; ursodeoxycholoyl-CoA + glycine -> CoA + glycoursodeoxycholate (24.8% of activity with choloyl-CoA) [Kimura 1983]; ursodeoxycholoyl-CoA + taurine -> CoA + tauroursodeoxycholate (35.3% of activity with choloyl-CoA) [Kimura 1983]; choloyl-CoA + 2-fluoro-beta-alanine -> CoA + 2-fluoro-beta-alanylcholate (2-fluoro-beta-alanine is an excellent substrate like taurine) [Sfakianos 2002]; choloyl-CoA + beta-alanine -> CoA + beta-alanylcholate (beta-alanine is a poor substrate) [Sfakianos 2002]; choloyl-CoA + glycine -> CoA + glycocholate [Sfakianos 2002, Shonsey 2005]; choloyl-CoA + taurine -> CoA + taurocholate (taurine is an excellent substrate) [Sfakianos 2002]; essential catalytic triad consisting of Cys-235, His-362 and Asp-328 with Cys-235 serving as the probable nucleophile and thus the site of covalent attachment of the bile acid molecule [Sfakianos 2002]; chenodeoxycholoyl-CoA + glycine -> CoA + glycochenodeoxycholate (glycine is a slightly better substrate than taurine, thioesterase activity in absence of glycine is about 20% of the conjugation activity) [O'Byrne 2003]; chenodeoxycholoyl-CoA + taurine -> CoA + taurochenodeoxycholate [O'Byrne 2003]; choloyl-CoA + glycine -> CoA + glycocholate (glycine is a slightly better substrate than taurine, thioesterase activity in absence of glycine is about 20% of the conjugation activity) [O'Byrne 2003]
Substrates and products in Homo sapiens: choloyl-CoA + taurine -> CoA + taurocholate [O'Byrne 2003, Shonsey 2005]; in addition to its bile acid conjugating activity, the enzyme also possesses thioesterase and glycine conjugating activities with long- and very long-chain acyl-CoAs, at least in vitro. The enzyme can also hydrolyze long- and very-long-chain saturated acyl-CoAs (mainly C16:0-C26:0), the enzyme also conjugates fatty acids to glycine [O'Byrne 2003]; trihydroxycholestanoyl-CoA + glycine -> CoA + ? (very low activity) [O'Byrne 2003]; choloyl-CoA + 2-fluoro-beta-alanine -> ? [Shonsey 2005]; choloyl-CoA + aminomethanesulfonic acid -> ? [Shonsey 2005]
Activators (+) in Homo sapiens: EDTA (2fold activation, lowers the Km-value) [Kimura 1983]; L-cysteine (2fold activation) [Kimura 1983]; reduced glutathione (2fold activation) [Kimura 1983]
Inhibitors (-) in Homo sapiens: chenodeoxycholate [Kimura 1983]; cholate [Kimura 1983]; cholesterol [Kimura 1983]; deoxycholate [Kimura 1983]; glycocholate [Kimura 1983]; glycodeoxycholate [Kimura 1983]; not inhibited by 2-mercaptoethanol, CaCl2, EDTA, glutathione [Kimura 1983]; taurocholate [Kimura 1983]; taurodeoxycholate [Kimura 1983]; ursodeoxycholate [Kimura 1983]; 5,5'-dithiobis(2-nitrobenzoic acid) [Sfakianos 2002]; N-ethylmaleimide (10 min, at 0.2 mM: 90% loss of activity, preincubation with cholyl-CoA before NEM-treatment protects) [Sfakianos 2002]; 4-hydroxynonenal (inactivated by 4HNE in a dose-dependent manner. The active-site His (His362) dose-dependently forms a 4-hydroxynonenal adduct, contributing to loss of activity) [Shonsey 2008]; Pex5 [Styles 2016]
KM in Homo sapiens: 0.05 mM for choloyl-CoA (+ 60 mM glycine) [Kimura 1983]; 0.087 mM for choloyl-CoA (+ 40 mM taurine) [Kimura 1983]; 0.6 mM for taurine [Kimura 1983]; 3.2 mM for glycine [Kimura 1983]; 1 mM for taurine (37°C, pH 8.4) [Shonsey 2005]; 2 mM for aminomethanesulfonic acid (37°C, pH 8.4) [Shonsey 2005]; 2 mM for 2-fluoro-beta-alanine (37°C, pH 8.4) [Shonsey 2005]; 5 mM for glycine (37°C, pH 8.4) [Shonsey 2005]; 0.18 mM for choloyl-CoA (mutant enzyme BAAT-S, at pH 8.4 and 37°C) [Styles 2016]; 0.185 mM for choloyl-CoA (mutant enzyme BAAT-SKL, at pH 8.4 and 37°C) [Styles 2016]; 0.185 mM for choloyl-CoA (wild type enzyme, at pH 8.4 and 37°C) [Styles 2016]; 1.01 mM for taurine (mutant enzyme BAAT-SKL, at pH 8.4 and 37°C) [Styles 2016]; 1.77 mM for taurine (mutant enzyme BAAT-S, at pH 8.4 and 37°C) [Styles 2016]; 1.86 mM for taurine (wild type enzyme, at pH 8.4 and 37°C) [Styles 2016]; 2.14 mM for glycine (mutant enzyme BAAT-SKL, at pH 8.4 and 37°C) [Styles 2016]; 3.95 mM for glycine (wild type enzyme, at pH 8.4 and 37°C) [Styles 2016]; 4.08 mM for glycine (mutant enzyme BAAT-S, at pH 8.4 and 37°C) [Styles 2016]
Specific activity in Homo sapiens: 0.42 µmol/min/mg (taurine) [Kimura 1983]; 0.43 µmol/min/mg (glycine) [Kimura 1983]; 1.041 µmol/min/mg (activity with choloyl-CoA anf glycine as substrates) [O'Byrne 2003]; 0.0635 µmol/min/mg (activity measured with taurine as substrate) [Shonsey 2005]
Localisation in Homo sapiens: cytosol [O'Byrne 2003, Styles 2016]; when expressed in fibroblasts, GFP-tagged hBAAT localizes to the cytosol [Pellicoro 2007]; peroxisome [Pellicoro 2007, Styles 2016]; cytosol (the cytosolic enzyme localization is due to a carboxyterminal non-consensus peroxisomal targeting signal, SQL, since mutation of the SQL to SKL results in BAAT being efficiently imported into peroxisomes) [Buch 2009]; peroxisome (the cytosolic enzyme localization is due to a carboxyterminal non-consensus peroxisomal targeting signal, SQL, since mutation of the SQL to SKL results in BAAT being efficiently imported into peroxisomes) [Buch 2009]
Source tissue in Homo sapiens: liver [Kimura 1983, O'Byrne 2003, Pellicoro 2007, Shonsey 2005, Shonsey 2008]; gall bladder epithelium [O'Byrne 2003]; pancreas [O'Byrne 2003]; hepatocyte [Pellicoro 2007]; Hep-G2 cell [Buch 2009]
Variants in Homo sapiens: C235S (mutant with lower enzyme activity) [Sfakianos 2002]; C372A (mutant with low enzyme activity) [Sfakianos 2002]; D328A (inactive enzyme) [Sfakianos 2002]; H362A (inactive enzyme) [Sfakianos 2002]; C235A (activity is less than 0.4% of the wild-type activity) [O'Byrne 2003]; C235S (mutation converts the enzyme into an efficient bile acid-CoA thioesterase) [O'Byrne 2003]; D326A (activity is less than 0.4% of the wild-type activity) [O'Byrne 2003]; H362Q (activity is less than 0.4% of the wild-type activity) [O'Byrne 2003]; the cytosolic enzyme localization is due to a carboxyterminal non-consensus peroxisomal targeting signal, SQL, since mutation of the SQL to SKL results in BAAT being efficiently imported into peroxisomes [Buch 2009]; BAAT-12AA Trunc (mutant enzyme BAAT-12AA Trunc with 12 removed carboxy-terminal amino acids (407-418)) [Styles 2016]; BAAT-Ex1Del (the amino (N)-terminal truncated mutant enzyme BAAT-Ex1Del possess no detectable N-acyltransferase activity) [Styles 2016]; BAAT-S (the mutant BAAT-S, lacking the final two amino acids, shows slightly reduced enzyme activity) [Styles 2016]; BAAT-SKL (mutant BAAT-SKL with a canonical PTS sequence has greater than a 2.5fold increase in N-acyltransferase activity compared with wild type enzyme using cholyl-CoA and taurine as substrates) [Styles 2016]
Subunits in Homo sapiens: homodimer (2 * 52000, SDS-PAGE) [Kimura 1983]; x * 50000, SDS-PAGE [Sfakianos 2002]
Molecular weight in Homo sapiens: 52000 Da (2 * 52000, SDS-PAGE) [Kimura 1983]; 100000 Da (gel filtration) [Kimura 1983]; 118000 Da (sucrose density gradient centrifugation) [Kimura 1983]; 50000 Da (x * 50000, SDS-PAGE) [Sfakianos 2002]
pH optimum in Homo sapiens: pI: 5.85 [Kimura 1983]; 6.5 (taurine-dependent activity) [Kimura 1983]; 7.2 (glycine-dependent activity) [Kimura 1983]
pH range in Homo sapiens: 5.6-8.2 (taurine: about half-maximal activity at pH 5.2 and pH 8.2, glycine: 80% of maximal activity at pH 8.2) [Kimura 1983]
Temperature optimum in Homo sapiens: 37 °C (assay at) [Kimura 1983, Sfakianos 2002]
Stability in Homo sapiens: glycerol, 40% v/v, stabilizes during storage [Kimura 1983]
Storage in Homo sapiens: -20°C, in the presence of 40% v/v glycerol [Kimura 1983]
Cloning in Homo sapiens: gene/full-length cDNA is cloned and expressed in Escherichia coli XL1-Blue or BL21 [Sfakianos 2002]; expression of wild-type and mutant enzymes [O'Byrne 2003]; when expressed in fibroblasts, GFP-tagged hBAAT localizes to the cytosol [Pellicoro 2007]; expression in Escherichia coli [Shonsey 2005, Shonsey 2008]; expression of GFP-tagged enzyme in HeLa cells, which is exclusively located in the cytosol, high mobility of the GFP-fusion proteins in the cytosol and absence of peroxisomal escape [Buch 2009]; expressed in Escherichia coli DH5alpha cells [Styles 2016]
Purification in Homo sapiens: about 100fold [Kimura 1983]; DEAE-Sepharose column chromatography [Styles 2016]
Natural substrates and products in Rattus norvegicus: choloyl-CoA + taurine -> CoA + taurocholate (taurine conjugates predominate in rat bile at normal hepatocellular concentrations of glycine and taurine) [Killenberg 1978, Ide 1994]; choloyl-CoA + taurine -> CoA + taurocholate (bile acid conjugation) [Ide 1994]; bile acid-coenzyme A:amino acid N-acyltransferase is the sole enzyme responsible for conjugation of primary and secondary bile acids to taurine and glycine [Pellicoro 2007]; suppression of rBAT occurs at the transcriptional level, and the decrease in retinoid-X receptorY-alpha by septic insult may play a critical role in rBAT suppression at the early stage of polymicrobial sepsis [Chen 2007]; additional information; comment, then products: the enzyme improves the survival rate of rats and increases the bile acid concentrations in in septic livers (not stated) [Chen 2009]
Substrates and products in Rattus norvegicus: chenodeoxycholoyl-CoA + glycine -> CoA + glycochenodeoxycholate [Killenberg 1978]; chenodeoxycholoyl-CoA + taurine -> CoA + taurochenodeoxycholate [Killenberg 1978]; choloyl-CoA + beta-alanine -> CoA + beta-alanylcholate [Killenberg 1978]; choloyl-CoA + glycine -> CoA + glycocholate [Killenberg 1978, He 2003]; choloyl-CoA + taurine -> CoA + taurocholate (preferred substrate) [Killenberg 1978]; deoxycholoyl-CoA + aminomethanesulfonate -> CoA + aminomethanesulfonyldeoxycholate [Killenberg 1978]; deoxycholoyl-CoA + glycine -> CoA + glycodeoxycholate [Killenberg 1978]; deoxycholoyl-CoA + taurine -> CoA + taurodeoxycholate [Killenberg 1978]; lithocholoyl-CoA + glycine -> CoA + glycolithocholate [Killenberg 1978]; lithocholoyl-CoA + taurine -> CoA + taurolithocholate [Killenberg 1978]; not: D-alanine, L-arginine, L-lysine, 2-hydroxyethanesulfonate, 2-aminoethanesulfonate, 1-aminoethanephosphonate and 2-aminoethanephosphonate, 3-aminopropanesulfonate [Killenberg 1978]; not as acyl-CoA donors: acetyl-CoA, phenylacetyl-CoA and benzoyl-CoA [Killenberg 1978]; not as acyl-CoA donors: succinoyl-CoA, palmitoyl-CoA [Killenberg 1978]; not: L-alpha-alanine, L-glutamine, L-ornithine [Killenberg 1978]; choloyl-CoA + glycine -> CoA + glycocholate (produces taurine- but little glycine-conjugated bile acid at physiological concentrations of glycine and taurine, dietary manipulations modify the glycine:taurine ratio) [Ide 1994]; choloyl-CoA + taurine -> CoA + taurocholate (produces taurine- but little glycine-conjugated bile acid at physiological concentrations of glycine and taurine, dietary manipulations modify the hepatic taurine concentration and glycine:taurine ratio) [Ide 1994]; choloyl-CoA + taurine -> CoA + taurocholate [He 2003]; the enzyme improves the survival rate of rats and increases the bile acid concentrations in in septic livers; products: (not stated) [Chen 2009]
Activators (+) in Rattus norvegicus: Pectin (dietary pectin relative to cellulose activates, especially the glycine-dependent activity) [Ide 1994]
Inhibitors (-) in Rattus norvegicus: 5,5'-dithiobis(2-nitrobenzoic acid) [Killenberg 1978]
KM in Rattus norvegicus: 0.8 mM for taurine (+ 0.05 mM deoxycholoyl-CoA) [Killenberg 1978]; 0.8 mM for aminomethanesulfonate (+ 0.05 mM deoxycholoyl-CoA) [Killenberg 1978]; 31 mM for glycine (+ 0.05 mM deoxycholoyl-CoA) [Killenberg 1978]; 175 mM for beta-Alanine [Killenberg 1978]; 0.8-2.5 mM for taurine [Ide 1994]; 0.83 mM for taurine (rats fed with cellulose) [Ide 1994]; 1.02 mM for taurine (rats fed with pectin) [Ide 1994]; 35-40 mM for glycine [Ide 1994]; 38 mM for glycine (rats fed with cellulose) [Ide 1994]; 40 mM for glycine (rats fed with pectin) [Ide 1994]; 2 mM for taurine [He 2003]; 4.4 mM for glycine [He 2003]
Specific activity in Rattus norvegicus: 1.99 µmol/min/mg (taurine) [Killenberg 1978]; 3.88 µmol/min/mg (glycine) [Killenberg 1978]
Function in Rattus norvegicus: physiological function BAT restores bile acid contents in septic livers, overview [Chen 2009]
Expression in Rattus norvegicus: dexamethasone-induced BAT expression reversing the nuclear retinoid X receptor alpha reduction in septic livers, overview (up-regulated) [Chen 2009]
Localisation in Rattus norvegicus: in the post-mitochondrial fraction of liver homogenates [Ide 1994]; peroxisome [He 2003, Pellicoro 2007]
Source tissue in Rattus norvegicus: liver [Killenberg 1978, Ide 1994, He 2003, Pellicoro 2007, Shonsey 2005, Chen 2007]; no detectable activity in heart, liver, spleen, lung, kidney, brain, and testis tissue [He 2003]; hepatocyte [Pellicoro 2007, Chen 2009]; liver septic through cecal ligation and puncture [Chen 2009]
pH optimum in Rattus norvegicus: pI: 7.2 [Killenberg 1978]; 7.8-8 [Killenberg 1978]
pH range in Rattus norvegicus: 6-9 (about 70% of maximal activity at pH 6.0, about half-maximal activity at pH 9.0, inactivation rate is similar for both taurine and glycine) [Killenberg 1978]
Temperature optimum in Rattus norvegicus: 30 °C (assay at) [Killenberg 1978]; 37 °C (assay at) [Ide 1994]
pH stability in Rattus norvegicus: 6 (phosphate buffer, t1/2: 2 h) [Killenberg 1978]; 9 (Tris-buffer, t1/2: 3 h) [Killenberg 1978]
Thermal stability in Rattus norvegicus: 45 °C (stable below) [Killenberg 1978]; 50 °C (inactivation above) [Killenberg 1978]
Storage in Rattus norvegicus: -70°C, several weeks, stable [Killenberg 1978]; 0° to 20°C, several h, stable [Killenberg 1978]
Cloning in Rattus norvegicus: expression in Sf9 cells. Initial attempts to express rBAT in Escherichia coli with vectors such as pMAL-p2 and pKK233-2 are unsuccessful due to proteolytic degradation of the expressed protein [He 2003]; expression in Sf9 cells [Shonsey 2005]
Purification in Rattus norvegicus: partial, 200fold [Killenberg 1978]
Organism in Rattus norvegicus: male sprague-dawley rats [Chen 2009]
Reaction and mechanism in Bos taurus: choloyl-CoA + glycine = CoA + glycocholate (ping-pong mechanism) [Czuba 1980, Czuba 1986]
Natural substrates and products in Bos taurus: choloyl-CoA + glycine -> CoA + glycocholate (conjugation of bile acids in the liver with glycine or taurine prior to being secreted into the bile duct) [Vessey 1979, Czuba 1986]; choloyl-CoA + taurine -> CoA + taurocholate (conjugation of bile acids in the liver with glycine or taurine prior to being secreted into the bile duct) [Vessey 1979, Czuba 1986]; choloyl-CoA + glycine -> CoA + glycocholate (taurine can replace glycine, involved in conjugation of bile acids) [Czuba 1980]; choloyl-CoA + taurine -> CoA + taurocholate (taurine can replace glycine, involved in conjugation of bile acids) [Czuba 1980]; choloyl-CoA + glycine -> CoA + glycocholate [Kirilenko 2019]
Substrates and products in Bos taurus: choloyl-CoA + glycine -> CoA + glycocholate [Vessey 1979, Czuba 1986]; choloyl-CoA + taurine -> CoA + taurocholate [Vessey 1979, Czuba 1980, Czuba 1986]; chenodeoxycholoyl-CoA + glycine -> CoA + glycochenodeoxycholate (rate of conjugation in decreasing order: deoxycholyl-CoA, cholyl-CoA, lithocholyl-CoA, chenodeoxycholyl-CoA) [Czuba 1980]; choloyl-CoA + glycine => CoA + glycocholate (rate of conjugation in decreasing order: deoxycholyl-CoA, cholyl-CoA, lithocholyl-CoA, chenodeoxycholyl-CoA) [Czuba 1980]; deoxycholoyl-CoA + glycine -> CoA + glycodeoxycholate (rate of conjugation in decreasing order: deoxycholyl-CoA, cholyl-CoA, lithocholyl-CoA, chenodeoxycholyl-CoA) [Czuba 1980]; lithocholoyl-CoA + glycine -> CoA + glycolithocholate (rate of conjugation in decreasing order: deoxycholyl-CoA, cholyl-CoA, lithocholyl-CoA, chenodeoxycholyl-CoA) [Czuba 1980]; not: L-serine, beta-alanine [Czuba 1980]; not as acyl-CoA donors: acetyl-CoA, phenylacetyl-CoA and benzoyl-CoA [Czuba 1980]; not: L-alpha-alanine, L-glutamine, L-ornithine [Czuba 1980]; in absence of amino acid substrate choloyl-CoA is cleaved with the release of CoA and formation of a covalent cholate-enzyme complex [Czuba 1986]
Inhibitors (-) in Bos taurus: cholate [Czuba 1980]; Conjugated bile acids (efficient competitive inhibitors of cholyl-CoA binding) [Czuba 1980]; glycocholate (competitive to cholyl-CoA, uncompetitive to glycine) [Czuba 1980]; not inhibited by N-ethylmaleimide, iodoacetate [Czuba 1980]; NaCl (above 50 mM) [Czuba 1980]; p-mercuribenzoate (reversible by dithioerythritol, substrates protect, serine and alanine protect) [Czuba 1980]; taurocholate [Czuba 1980]
Ki in Bos taurus: 0.038 mM for glycocholate [Czuba 1980]
KM in Bos taurus: 0.0072 mM for choloyl-CoA [Czuba 1980]; 6.7 mM for taurine [Czuba 1980]; 8.8 mM for glycine [Czuba 1980]
kcat in Bos taurus: higher kcat for glycine than for taurine [Vessey 1979, Czuba 1980]
Specific activity in Bos taurus: 35.2 µmol/min/mg (taurine) [Vessey 1979]; 46.9 µmol/min/mg (glycine) [Vessey 1979]; 43-59 µmol/min/mg (glycine) [Czuba 1980]
Localisation in Bos taurus: soluble [Vessey 1979]
Source tissue in Bos taurus: liver [Vessey 1979, Czuba 1980, Czuba 1986]
Subunits in Bos taurus: monomer (1 * 50900, SDS-PAGE) [Vessey 1979]
Molecular weight in Bos taurus: 47000 Da (gel filtration) [Vessey 1979]; 50900 Da (1 * 50900, SDS-PAGE) [Vessey 1979]; amino acid composition [Czuba 1986]
pH optimum in Bos taurus: pI: 6.6 [Vessey 1979]
Temperature optimum in Bos taurus: 30 °C (assay at) [Czuba 1980]
Thermal stability in Bos taurus: taurocholate stabilizes against temperature denaturation [Vessey 1979]; 50 °C (10 min, stable up to) [Vessey 1979]; 57 °C (10 min, about 70% loss of activity) [Vessey 1979]; 60 °C (inactivation within 10 min) [Vessey 1979]
Stability in Bos taurus: freezing inactivates [Vessey 1979]; high ionic strength stabilizes [Vessey 1979, Czuba 1980]
Storage in Bos taurus: 0°C, 50 mM phosphate buffer, pH 7.8, with 0.5 M NaCl, 2 mM dithioerythritol, 1 month, 25% loss of activity [Vessey 1979]
Purification in Bos taurus: 900fold [Vessey 1979]
Natural substrates and products in Mus musculus: choloyl-CoA + taurine -> CoA + taurocholate (taurine-specific enzyme, gallbladder bile contains only taurine conjugates of bile acids, bile acid conjugates increases their detergent properties, prevents their precipitation in the acidic milieu of the upper small intestine, in intestines they are responsible for the solubilization and absorption of fats, vitamins and fat-soluble compounds) [Falany 1997]; may play important roles in protection against toxicity by accumulation of unconjugated bile acids and non-esterified very long-chain fatty acids [O'Byrne 2003]; choloyl-CoA + glycine -> CoA + glycocholate [Kirilenko 2019]
Substrates and products in Mus musculus: choloyl-CoA + taurine -> CoA + taurocholate (taurine-specific enzyme, no use of glycine or fluoro-beta-alanine as substrates) [Falany 1997]; not: glycine, fluoro-beta-alanine [Falany 1997]; Cys-234 may be involved in the formation of a bile acid thioester at the active site [Falany 1997]
Inhibitors (-) in Mus musculus: not inhibited by glycine [Falany 1997]
KM in Mus musculus: 1.9 mM for taurine (recombinant enzyme, expressed in Escherichia coli) [Falany 1997]
Localisation in Mus musculus: cytosol [O'Byrne 2003]
Source tissue in Mus musculus: liver [Falany 1997, O'Byrne 2003]; not in heart, brain, spleen, lung, skeletal muscle, kidney or testis tissue [Falany 1997]; gall bladder [O'Byrne 2003]; intestine [O'Byrne 2003]; kidney [O'Byrne 2003]
Subunits in Mus musculus: x * 46525, calculated from the amino acid sequence, x * 45000, recombinant enzyme, SDS-PAGE [Falany 1997]
Molecular weight in Mus musculus: 45000 Da (x * 46525, calculated from the amino acid sequence, x * 45000, recombinant enzyme, SDS-PAGE) [Falany 1997]; 46525 Da (x * 46525, calculated from the amino acid sequence, x * 45000, recombinant enzyme, SDS-PAGE) [Falany 1997]
Cloning in Mus musculus: cDNA encoding enzyme is cloned, sequenced and expressed in Escherichia coli DH5alpha, the open-reading frame codes for a 420 amino acid protein, Baat gene is mapped to mouse chromosome 4, single gene encodes enzyme [Falany 1997]
Purification in Mus musculus: partial purification of recombinant enzyme, expressed in Escherichia coli DH5alpha [Falany 1997]

Enzyme: EC 2.3.1.65: bile acid-CoA:amino acid N-acyltransferase.
Synonyms: acyltransferase, glycine-taurine N-, amino acid N-choloyltransferase, BAAT, BACAT, BAT, bile acid CoA: amino acid N-acyltransferase, bile acid coenzyme A-amino acid N-acyltransferase, bile acid coenzyme A: amino acid N-acyltransferase, bile acid coenzyme A:amino acid N-acyltransferase, bile acid-CoA:amino acid N-acyltransferase, bile acid–coenzyme A:amino acid N-acyltransferase, glycine-taurine N-acyltransferase, hBAT, mBAT, rBAT
BRENDA pathways: bile acid biosynthesis, neutral pathway
KEGG pathways: Primary bile acid biosynthesis; Taurine and hypotaurine metabolism
MetaCyc pathways: bile acid biosynthesis, neutral pathway
Protein in Homo sapiens: studied in [Kimura 1983, Sfakianos 2002, Pellicoro 2007, Shonsey 2008, Buch 2009, Kirilenko 2019, Styles 2016]; recombinant enzyme [O'Byrne 2003]; BAAT (Q14032) [Shonsey 2005]; Japanese individuals [Tougou 2007]
Names used in Homo sapiens: hBAT [Sfakianos 2002, Shonsey 2005]; BACAT [O'Byrne 2003]; BAAT [Pellicoro 2007, Tougou 2007, Buch 2009, Kirilenko 2019, Styles 2016]; bile acidcoenzyme A:amino acid N-acyltransferase [Pellicoro 2007]; bile acid coenzyme A:amino acid N-acyltransferase [Shonsey 2005]; bile acid CoA: amino acid N-acyltransferase [Tougou 2007]; BAT [Shonsey 2008]; bile acid-CoA:amino acid N-acyltransferase [Buch 2009]; BAATP1 [Kirilenko 2019]; bile acid coenzyme A: amino acid N-acyltransferase [Kirilenko 2019]; bile acid CoA:amino acid N-acyltransferase [Styles 2016]; bile acid CoA:N-acyltransferase [Styles 2016]
Protein in Rattus norvegicus: male sprague-dawley rats [Killenberg 1978]; male Wistar rats, 4 weeks old [Ide 1994]; studied in [He 2003, Pellicoro 2007, Shonsey 2005, Chen 2009]; male Sprague-Dawley rat [Chen 2007]
Names used in Rattus norvegicus: BAT [He 2003, Chen 2009]; BAAT [Pellicoro 2007]; bile acidcoenzyme A:amino acid N-acyltransferase [Pellicoro 2007]; bile acid coenzyme A: amino acid N-acyltransferase [Shonsey 2005]; rBAT [Shonsey 2005, Chen 2007]; bile acid coenzyme A-amino acid N-acyltransferase [Chen 2007, Chen 2009]
Protein in Bos taurus: studied in [Vessey 1979, Czuba 1980, Czuba 1986, Kirilenko 2019]
Names used in Bos taurus: BAAT [Kirilenko 2019]; BAATP1 [Kirilenko 2019]; bile acid coenzyme A: amino acid N-acyltransferase [Kirilenko 2019]
Protein in Mus musculus: studied in [Falany 1997, O'Byrne 2003, Kirilenko 2019]
Names used in Mus musculus: mBAT [Falany 1997]; BACAT [O'Byrne 2003]; BAAT [Kirilenko 2019]; BAATP1 [Kirilenko 2019]; bile acid coenzyme A: amino acid N-acyltransferase [Kirilenko 2019]

References:
[Vessey 1979] Vessey, D.A. The co-purification and common identity of cholyl CoA:glycine- and cholyl CoA: taurine-N-acyltransferase activities from bovine liver (1979), J. Biol. Chem., 254, 2059-2063.
[Czuba 1980] Czuba, B.; Vessey, D.A. Kinetic characterization of cholyl-CoA glycine-taurine N-acyltransferase from bovine liver (1980), J. Biol. Chem., 255, 5296-5299.
[Czuba 1986] Czuba, B.; Vessey, D.A. Structural characterization of cholylcoenzyme A: glycine-taurine N-acyltransferase and a covalent substrate intermediate (1986), J. Biol. Chem., 261, 6260-6263.
[Kimura 1983] Kimura, M.; Okuno, E.; Inada, J.; Ohyama, H.; Kido, R. Purification and characterization of amino-acid N-choloyltransferase from human liver (1983), Hoppe-Seyler's Z. Physiol. Chem., 364, 637-645.
[Killenberg 1978] Killenberg, P.G.; Jordan, J.T. Purification and characterization of bile acid-CoA:amino acid N-acyltransferase from rat liver (1978), J. Biol. Chem., 253, 1005-1010.
[Ide 1994] Ide, T.; Kano, S.; Murata, M.; Yanagita, T.; Sugano, M. Dietary modifications of the biliary bile acid glycine:taurine ratio and activity of hepatic bile acid-CoA:amino acid N-acyltransferase (EC 2.3.1) in the rat (1994), Br. J. Nutr., 72, 93-100.
[Sfakianos 2002] Sfakianos, M.K.; Wilson, L.; Sakalian, M.; Falany, C.N.; Barnes, S. Conserved residues in the putative catalytic triad of human bile acid coenzyme A:amino acid N-acyltransferase (2002), J. Biol. Chem., 277, 47270-47275.
[Falany 1997] Falany, C.N.; Fortinberry, H.; Leiter, E.H.; Barnes, S. Cloning, expression, and chromosomal localization of mouse liver bile acid CoA:amino acid N-acyltransferase (1997), J. Lipid Res., 38, 1139-1148.
[O'Byrne 2003] O'Byrne, J.; Hunt, M.C.; Rai, D.K.; Saeki, M.; Alexson, S.E.H. The Human bile acid-CoA:amino acid N-acyltransferase functions in the conjugation of fatty acids to glycine (2003), J. Biol. Chem., 278, 34237-34244.
[He 2003] He, D.; Barnes, S.; Falany, C.N. Rat liver: Expression, characterization, and peroxisomal localization (2003), J. Lipid Res., 44, 2242-2249.
[Pellicoro 2007] Pellicoro, A.; van den Heuvel, F.A.; Geuken, M.; Moshage, H.; Jansen, P.L.; Faber, K.N. Human and rat bile acid-CoA:amino acid N-acyltransferase are liver-specific peroxisomal enzymes: implications for intracellular bile salt transport (2007), Hepatology, 45, 340-348.
[Shonsey 2005] Shonsey, E.M.; Sfakianos, M.; Johnson, M.; He, D.; Falany, C.N.; Falany, J.; Merkler, D.J.; Barnes, S. Bile acid coenzyme A: amino acid N-acyltransferase in the amino acid conjugation of bile acids (2005), Methods Enzymol., 400, 374-394.
[Tougou 2007] Tougou, K.; Fukuda, T.; Ito, T.; Yamazaki, H.; Fujio, Y.; Azuma, J. Genetic polymorphism of bile acid CoA: amino acid N-acyltransferase in Japanese individuals (2007), Drug Metab. Pharmacokinet., 22, 125-128.
[Shonsey 2008] Shonsey, E.M.; Eliuk, S.M.; Johnson, M.S.; Barnes, S.; Falany, C.N.; Darley-Usmar, V.M.; Renfrow, M.B. Inactivation of human liver bile acid CoA:amino acid N-acyltransferase by the electrophilic lipid, 4-hydroxynonenal (2008), J. Lipid Res., 49, 282-294.
[Chen 2007] Chen, Y.H.; Hong, I.C.; Kuo, K.K.; Hsu, H.K.; Hsu, C. Role of retinoid-X receptor-alpha in the suppression of rat bile acid coenzyme A-amino acid N-acyltransferase in liver during sepsis (2007), Shock, 28, 65-70.
[Buch 2009] Buch, C.; Hunt, M.C.; Alexson, S.E.; Hallberg, E. Localization of peroxisomal matrix proteins by photobleaching (2009), Biochem. Biophys. Res. Commun., 388, 355-359.
[Chen 2009] Chen, B.C.; Kuo, K.K.; Chen, K.Y.; Liu, C.H.; Tsai, L.Y.; Hsu, H.K.; Hsu, C. Retinoid X receptor alpha participation in dexamethasone-induced rat bile acid coenzyme A-amino acid N-acyltransferase expression in septic liver (2009), Shock, 32, 164-171.
[Kirilenko 2019] Kirilenko, B.M.; Hagey, L.R.; Barnes, S.; Falany, C.N.; Hiller, M. Evolutionary analysis of bile acid-conjugating enzymes reveals a complex duplication and reciprocal loss history (2019), Genome Biol. Evol., 11, 3256-3268 .
[Styles 2016] Styles, N.A.; Shonsey, E.M.; Falany, J.L.; Guidry, A.L.; Barnes, S.; Falany, C.N. Carboxy-terminal mutations of bile acid CoA N-acyltransferase alter activity and substrate specificity (2016), J. Lipid Res., 57, 1133-1143 .